Cytochrome P450-mediated antiseizure medication interactions influence apoptosis, modulate the brain BAX/Bcl-XL ratio and aggravate mitochondrial stressors in human pharmacoresistant epilepsy
Cytochrome P450-mediated antiseizure medication interactions influence apoptosis, modulate the brain BAX/Bcl-XL ratio and aggravate mitochondrial stressors in human pharmacoresistant epilepsy. Chaitali Ghosh, et al. Front Pharmacol. 2022 :983233. PMC9441576, F6

Drug-induced cellular stress by CYP-mediated drug combinations of ASMs, CYP substrate + CYP inducer co-treatment which may have contributed towards oxidative stress by reactive oxygen species (ROS) generation and aberrantly expresses an imbalance of increased BAX (pro-apoptotic) and decreased Bcl-XL (anti-apoptotic) levels, possibly leading to a decrease in SIRT3 activity and expression. ROS release and increased phospho-ERK levels influence cytotoxicity at cellular levels. However, CYP inhibition completely abolished the altered cascade of apoptotic signaling pathway, thereby restoring cell integrity and mitochondrial function.
